Curated chemical-gene interactions, Comparative Toxicogenomics Database
Organism: Homo sapiens

The compound results in decreased expression of protein:
- CTNNB1, VIM (PMID 36754215)

The compound results in increased expression of protein:
- CDH1 (PMID 36754215)

Effects on cell and tissue processes:
- the compound results in increased apoptotic process, in Breast, Cell Line, Tumor (PMID 36754215)
- the compound results in decreased cell migration, in MCF-7 Cells (PMID 36754215)
- the compound results in decreased cell population proliferation, in MCF-7 Cells (PMID 36754215)

Compound: isopimaric acid (MeSH C115138)
